# Hippo signaling pathway
KEGG reference pathway map04390
Class: Environmental Information Processing > Signal transduction

Hippo signaling is an evolutionarily conserved signaling pathway that controls organ size from flies to humans. In humans and mice, the pathway consists of the MST1 and MST2 kinases, their cofactor Salvador and LATS1 and LATS2. In response to high cell densities, activated LATS1/2 phosphorylates the transcriptional coactivators YAP and TAZ, promoting its cytoplasmic localization, leading to cell apoptosis and restricting organ size overgrowth. When the Hippo pathway is inactivated at low cell density, YAP/TAZ translocates into the nucleus to bind to the transcription enhancer factor (TEAD/TEF) family of transcriptional factors to promote cell growth and proliferation. YAP/TAZ also interacts with other transcriptional factors or signaling molecules, by which Hippo pathway-mediated processes are interconnected with those of other key signaling cascades, such as those mediated by TGF-beta and Wnt growth factors.

Interactions and regulation
- Key: -> activation, -| inhibition, => induced expression, =| repressed expression, --- binding, -+- dissociation, ..> indirect effect, -/- lost interaction, ... state change.
- CRB --- CRB
- CDH1 --- CDH1
- PARD3 --- PARD6
- PARD6 --- PRKCZ/PRKCI
- INADL --- MPP5
- MPP5 --- AMOT
- AMOT --- YAP1/WWTR1
- AJUBA -| SAV1; LATS1_2
- LATS1_2 -| YAP1/WWTR1 (phosphorylation)
- the complex of LLGL + SCRIB + DLG1 group (DLG1, DLG2, DLG3, DLG4, DLG5) -| YAP1/WWTR1 (indirect effect)
- the complex of WWC1 + NF2 + FRMD1/FRMD6 -> STK3 (indirect effect)
- STK3 -> LATS1_2; MOB1 (phosphorylation)
- FBXW1_11 -| YAP1/WWTR1
- CSNK1D/CSNK1E -| YAP1/WWTR1
- the complex of YAP1/WWTR1 + TP73 => BBC3
- the complex of YAP1/WWTR1 + TEAD => CTGF; GLI2
- TGFB1/TGFB2/TGFB3 -> TGFBR1/TGFBR2
- TGFBR1/TGFBR2 -> SMAD2/SMAD3 (phosphorylation)
- SMAD2/SMAD3 -> BMPR1A/BMPR1B/BMPR2; SMAD1 (phosphorylation)
- SMAD2/SMAD3 --- SMAD4
- BMPR1A/BMPR1B/BMPR2 -> SMAD1 (phosphorylation)
- SMAD1 --- SMAD4
- the complex of SMAD7 + YAP1 -| TGFBR1/TGFBR2; SMAD2/SMAD3
- RASSF6 -| STK3
- RASSF1 -> STK3
- PPP2C/PPP2R1/PPP2R2 -| STK3 (dephosphorylation)
- PPP2C/PPP2R1/PPP2R2 -> YAP1/WWTR1 (dephosphorylation)
- the complex of PPP1C + TP53BP2 -> YAP1/WWTR1 (dephosphorylation)
- YAP1/WWTR1 => AREG; BIRC5; AFP; ITGB2; FGF1
- the complex of SMAD4 + YAP1/WWTR1 + SMAD2/SMAD3 => SMAD7; SERPINE1; CTGF
- BMP2 group (BMP2, BMP4, BMP5, BMP6, BMP7, BMP8, GDF5, GDF6, GDF7, AMH) -> BMPR1A/BMPR1B/BMPR2
- WNT1 group (WNT1, WNT2, WNT3, WNT4, WNT5, WNT6, WNT7, WNT8, WNT9, WNT10, WNT11, WNT16) -> FZD1_7 group (FZD1_7, FZD2, FZD3, FZD4, FZD5_8, FZD6, FZD9_10)
- FZD1_7 group -> DVL
- the complex of CSNK1D/CSNK1E + DVL -| GSK3B
- GSK3B -| the complex of CTNNB1 + APC + AXIN1/AXIN2 (phosphorylation)
- the complex of WWTR1 + YWHAB_Q_Z/YWHAE/YWHAG_H -| CSNK1D/CSNK1E
- CTNNB1 -> TCF7 group (TCF7, TCF7L1, TCF7L2, LEF1)
- the complex of SMAD1 + SMAD4 + YAP1 => ID1; ID2
- the complex of TCF7 group + TEAD + YAP1 => AXIN1/AXIN2; NKD; MYC; CCND1/CCND2/CCND3; SOX2; SNAI2; BIRC2_3/BIRC5
- ACTB_G1 -> STK3 (indirect effect)
- CTNNA -> YWHAB_Q_Z/YWHAE/YWHAG_H
- YWHAB_Q_Z/YWHAE/YWHAG_H --- YAP1/WWTR1

Orthologs on the map
- wingless-type MMTV integration site family, member 2 (WNT2, K00182): human WNT2, WNT2B
- wingless-type MMTV integration site family, member 3 (WNT3, K00312): human WNT3, WNT3A
- wingless-type MMTV integration site family, member 4 (WNT4, K00408): human WNT4
- wingless-type MMTV integration site family, member 5 (WNT5, K00444): human WNT5A, WNT5B
- wingless-type MMTV integration site family, member 6 (WNT6, K00445): human WNT6
- wingless-type MMTV integration site family, member 7 (WNT7, K00572): human WNT7A, WNT7B
- wingless-type MMTV integration site family, member 8 (WNT8, K00714): human WNT8A, WNT8B
- wingless-type MMTV integration site family, member 9 (WNT9, K01064): human WNT9A, WNT9B
- wingless-type MMTV integration site family, member 10 (WNT10, K01357): human WNT10B, WNT10A
- wingless-type MMTV integration site family, member 11 (WNT11, K01384): human WNT11
- wingless-type MMTV integration site family, member 16 (WNT16, K01558): human WNT16
- adenomatosis polyposis coli protein (APC, K02085): human APC2, APC
- catenin beta 1 (CTNNB1, K02105): human CTNNB1
- axin 1 (AXIN1, K02157): human AXIN1
- frizzled 2 (FZD2, K02235): human FZD2
- frizzled 3 (FZD3, K02329): human FZD3
- segment polarity protein dishevelled (DVL, K02353): human DVL1, DVL2, DVL3
- frizzled 4 (FZD4, fz4, K02354): human FZD4
- frizzled 5/8 (FZD5_8, fz2, K02375): human FZD5, FZD8
- frizzled 6 (FZD6, K02376): human FZD6
- frizzled 1/7 (FZD1_7, fz, K02432): human FZD1, FZD7
- transcription factor 7 (TCF7, TCF-1, K02620): human TCF7
- frizzled 9/10 (FZD9_10, CD349_50, K02842): human FZD10, FZD9
- glycogen synthase kinase 3 beta (GSK3B, K03083) [EC 2.7.11.26]: human GSK3B
- wingless-type MMTV integration site family, member 1 (WNT1, K03209): human WNT1
- naked cuticle (NKD, K03213): human NKD1, NKD2
- F-box and WD-40 domain protein 1/11 (FBXW1_11, BTRC, K03362): human FBXW11, BTRC
- serine/threonine-protein phosphatase 2A regulatory subunit A (PPP2R1, K03456): human PPP2R1A, PPP2R1B; budding yeast TPD3
- plasminogen activator inhibitor 1 (SERPINE1, PAI1, K03982): human SERPINE1
- partitioning defective protein 3 (PARD3, K04237): human PARD3
- serine/threonine-protein phosphatase 2A regulatory subunit B (PPP2R2, K04354): human PPP2R2A, PPP2R2B, PPP2R2C, PPP2R2D; budding yeast CDC55
- Myc proto-oncogene protein (MYC, K04377): human MYC
- serine/threonine-protein phosphatase 2A catalytic subunit (PPP2C, K04382) [EC 3.1.3.16]: human PPP2CA, PPP2CB; budding yeast PPH21, PPH22
- axin 2 (AXIN2, K04385): human AXIN2
- TGF-beta receptor type-2 (TGFBR2, K04388) [EC 2.7.11.30]: human TGFBR2
- serine/threonine kinase 3 (STK3, MST2, K04412): human STK3
- transcription factor 7-like 1 (TCF7L1, K04490): human TCF7L1
- transcription factor 7-like 2 (TCF7L2, K04491): human TCF7L2
- lymphoid enhancer-binding factor 1 (LEF1, K04492): human LEF1
- mothers against decapentaplegic homolog 2 (SMAD2, K04500): human SMAD2, SMAD3
- mothers against decapentaplegic homolog 4 (SMAD4, K04501): human SMAD4
- G1/S-specific cyclin-D1 (CCND1, K04503): human CCND1
- bone morphogenetic protein 4 (BMP4, K04662): human BMP2, BMP4
- bone morphogenetic protein 5 (BMP5, K04663): human BMP5
- growth differentiation factor 5 (GDF5, K04664): human GDF7, GDF6, GDF5
- anti-mullerian hormone (AMH, K04665): human AMH
- bone morphogenetic protein receptor type-2 (BMPR2, K04671) [EC 2.7.11.30]: human BMPR2
- bone morphogenetic protein receptor type-1A (BMPR1A, ALK3, K04673) [EC 2.7.11.30]: human BMPR1A
- TGF-beta receptor type-1 (TGFBR1, ALK5, K04674) [EC 2.7.11.30]: human TGFBR1
- mothers against decapentaplegic homolog 1 (SMAD1, K04676): human SMAD1
- DNA-binding protein inhibitor ID1 (ID1, K04680): human ID1, ID2, ID3, ID4
- cadherin 1, type 1, E-cadherin (CDH1, CDHE, K05689): human CDH1
- catenin alpha (CTNNA, K05691): human CTNNA1, CTNNA2, CTNNA3
- actin beta/gamma 1 (ACTB_G1, K05692): human ACTB, ACTG1
- snail 2 (SNAI2, SLUG, K05706): human SNAI2
- atypical protein kinase C iota type (PRKCI, K06069) [EC 2.7.11.13]: human PRKCI, PRKCZ
- MAGUK p55 subfamily member 5 (MPP5, PALS1, K06091): human PALS1
- InaD-like protein (INADL, PATJ, K06092): human PATJ
- partitioning defective protein 6 (PARD6, K06093): human PARD6A, PARD6G, PARD6B
- lethal(2) giant larvae protein (LLGL, K06094): human LLGL2, LLGL1
- serine/threonine-protein phosphatase PP1 catalytic subunit (PPP1C, K06269) [EC 3.1.3.16]: human PPP1CA, PPP1CB, PPP1CC; budding yeast PPZ2, GLC7, PPZ1, PPQ1
- integrin beta 2 (ITGB2, CD18, K06464): human ITGB2
- 14-3-3 protein epsilon (YWHAE, K06630): human YWHAE; budding yeast BMH2, BMH1
- MOB kinase activator 1 (MOB1, Mats, K06685): human MOB1A, MOB1B; budding yeast MOB1
- connective tissue growth factor (insulin-like growth factor-binding protein 8) (CTGF, CCN2, K06827): human CCN2
- baculoviral IAP repeat-containing protein 5 (BIRC5, K08731): human BIRC5
- serine/threonine-protein kinase LATS1/2 (LATS1_2, Wts, K08791) [EC 2.7.11.1]: human LATS2, LATS1
- casein kinase 1, delta (CSNK1D, K08959) [EC 2.7.11.1]: human CSNK1D
- casein kinase 1, epsilon (CSNK1E, K08960) [EC 2.7.11.1]: human TPTEP2-CSNK1E, CSNK1E
- transcriptional enhancer factor (TEAD, K09448): human TEAD1, TEAD4, TEAD3, TEAD2; budding yeast TEC1
- amphiregulin (AREG, K09782): human AREG, AREGB
- Ras association domain-containing protein 1 (RASSF1, K09850): human RASSF1
- Ras association domain-containing protein 6 (RASSF6, K09854): human RASSF6
- Bcl-2-binding component 3 (BBC3, PUMA, K10132): human BBC3
- tumor protein p73 (TP73, K10148): human TP73
- G1/S-specific cyclin-D2 (CCND2, K10151): human CCND2
- G1/S-specific cyclin-D3 (CCND3, K10152): human CCND3
- discs large protein 4 (DLG4, PSD95, K11828): human DLG4
- discs large protein 2 (DLG2, K12075): human DLG2, DLG3
- disks large protein 1 (DLG1, K12076): human DLG1
- transforming growth factor beta-1 (TGFB1, K13375): human TGFB1
- transforming growth factor beta-2 (TGFB2, K13376): human TGFB2
- transforming growth factor beta-3 (TGFB3, K13377): human TGFB3
- bone morphogenetic protein receptor type-1B (BMPR1B, ALK6, K13578) [EC 2.7.11.30]: human BMPR1B
- baculoviral IAP repeat-containing protein 2/3 (BIRC2_3, K16060): human BIRC2, BIRC3
- alpha-fetoprotein (AFP, K16144): human AFP
- protein scribble (SCRIB, K16175): human SCRIB
- 14-3-3 protein beta/theta/zeta (YWHAB_Q_Z, K16197): human YWHAQ, YWHAB, YWHAZ
- 14-3-3 protein gamma/eta (YWHAG_H, K16198): human YWHAG, YWHAH
- bone morphogenetic protein 6 (BMP6, K16620): human BMP6
- bone morphogenetic protein 7 (BMP7, K16621): human BMP7
- bone morphogenetic protein 8 (BMP8, K16622): human BMP8A, BMP8B
- protein crumbs (CRB, K16681): human CRB1, CRB2
- LIM domain-containing protein (AJUBA, LIMD1, K16682): human WTIP, AJUBA, LIMD1
- merlin (NF2, K16684): human NF2
- protein KIBRA (WWC1, K16685): human WWC1
- scaffold protein salvador (SAV1, Sav, K16686): human SAV1
- transcriptional coactivator YAP1 (YAP1, Yki, K16687): human YAP1
- transcription factor SOX2 (SOX group B) (SOX2, K16796): human SOX2
- zinc finger protein GLI2 (GLI2, K16798): human GLI2
- angiomotin (AMOT, K16819): human AMOT
- WW domain-containing transcription regulator protein 1 (WWTR1, TAZ, K16820): human WWTR1
- FERM domain-containing protein 1 (FRMD1, K16821): human FRMD1
- FERM domain-containing protein 6 (FRMD6, K16822): human FRMD6
- apoptosis-stimulating of p53 protein 2 (TP53BP2, ASPP2, K16823): human TP53BP2
- DNA-binding protein inhibitor ID2 (ID2, K17693): human ID2
- fibroblast growth factor 1 (FGF1, K18496): human FGF1
- atypical protein kinase C zeta type (PRKCZ, K18952) [EC 2.7.11.13]: human PRKCZ
- mothers against decapentaplegic homolog 7 (SMAD7, K19631): human SMAD7
- growth differentiation factor 6 (GDF6, K20012): human GDF6
- growth differentiation factor 7 (GDF7, K20013): human GDF7
- discs large protein 3 (DLG3, K21098): human DLG3
- bone morphogenetic protein 2 (BMP2, K21283): human BMP2
- mothers against decapentaplegic homolog 3 (SMAD3, K23605): human SMAD3
- discs large protein 5 (DLG5, K24050): human DLG5

Diseases
- Loeys-Dietz syndrome (H00800)
- Sveinsson chorioretinal atrophy (SCRA) (H01180)
- Rienhoff syndrome (H01385)
- Neurofibromatosis type 2 (H01438)

Related pathways
- Ubiquitin mediated proteolysis (map04120)
- Wnt signaling pathway (map04310)
- TGF-beta signaling pathway (map04350)
- Adherens junction (map04520)
- Tight junction (map04530)

Cross-references
- GO: 0035329

References
- Schroeder MC and Halder G. Regulation of the Hippo pathway by cell architecture and mechanical signals. Semin Cell Dev Biol 23:803-11 (2012) doi:10.1016/j.semcdb.2012.06.001
- Zhao B et al. The Hippo pathway in organ size control, tissue regeneration and stem cell self-renewal. Nat Cell Biol 13:877-83 (2011) doi:10.1038/ncb2303
- Mauviel A et al. Integrating developmental signals: a Hippo in the (path)way. Oncogene 31:1743-56 (2012) doi:10.1038/onc.2011.363
- Zhao B et al. Hippo signaling at a glance. J Cell Sci 123:4001-6 (2010) doi:10.1242/jcs.069070
- Zhao B et al. The Hippo-YAP pathway in organ size control and tumorigenesis: an updated version. Genes Dev 24:862-74 (2010) doi:10.1101/gad.1909210
- Tremblay AM and Camargo FD. Hippo signaling in mammalian stem cells. Semin Cell Dev Biol 23:818-26 (2012) doi:10.1016/j.semcdb.2012.08.001
- Halder G and Johnson RL. Hippo signaling: growth control and beyond. Development 138:9-22 (2011) doi:10.1242/dev.045500
- Ramos A and Camargo FD. The Hippo signaling pathway and stem cell biology. Trends Cell Biol 22:339-46 (2012) doi:10.1016/j.tcb.2012.04.006
- Pan D. The hippo signaling pathway in development and cancer. Dev Cell 19:491-505 (2010) doi:10.1016/j.devcel.2010.09.011
- Bao Y et al. Mammalian Hippo pathway: from development to cancer and beyond. J Biochem 149:361-79 (2011) doi:10.1093/jb/mvr021
- Zhao B et al. The Hippo-YAP pathway: new connections between regulation of organ size and cancer. Curr Opin Cell Biol 20:638-46 (2008) doi:10.1016/j.ceb.2008.10.001
- Chan SW et al. The Hippo pathway in biological control and cancer development. J Cell Physiol 226:928-39 (2011) doi:10.1002/jcp.22435
- Zeng Q and Hong W. The emerging role of the hippo pathway in cell contact inhibition, organ size control, and cancer development in mammals. Cancer Cell 13:188-92 (2008) doi:10.1016/j.ccr.2008.02.011
- Badouel C et al. Herding Hippos: regulating growth in flies and man. Curr Opin Cell Biol 21:837-43 (2009) doi:10.1016/j.ceb.2009.09.010
- Buttitta LA and Edgar BA. How size is controlled: from Hippos to Yorkies. Nat Cell Biol 9:1225-7 (2007) doi:10.1038/ncb1107-1225
- Liu AM et al. Regulators of mammalian Hippo pathway in cancer. Biochim Biophys Acta 1826:357-64 (2012) doi:10.1016/j.bbcan.2012.05.006
- Fausti F et al. Hippo and rassf1a Pathways: A Growing Affair. Mol Biol Int 2012:307628 (2012) doi:10.1155/2012/307628
- Halder G et al. Transduction of mechanical and cytoskeletal cues by YAP and TAZ. Nat Rev Mol Cell Biol 13:591-600 (2012) doi:10.1038/nrm3416
- Varelas X and Wrana JL. Coordinating developmental signaling: novel roles for the Hippo pathway. Trends Cell Biol 22:88-96 (2012) doi:10.1016/j.tcb.2011.10.002
- Schlegelmilch K et al. Yap1 acts downstream of alpha-catenin to control epidermal proliferation. Cell 144:782-95 (2011) doi:10.1016/j.cell.2011.02.031
- PubMed ids linked to this entry: 17975546, 18328423, 18955139, 19846288, 20439427, 20945341, 20951342, 21084559, 21138973, 21324984, 21376238, 21808241, 21874053, 22153608, 22658639, 22683405, 22750148, 22830020, 22895435, 23034192
